MDM12 (SGD:S000005369)
GO-CAM causal activity model. Organism: Saccharomyces cerevisiae S288C.

Annotated activities:
- MDM12 has mitochondrion-endoplasmic reticulum membrane tether activity [PMID 19556461]
- MDM12 acts in aminophospholipid transport (input phosphatidyl-L-serine) [PMID 27469264]
- MDM12 acts in mitochondrion inheritance [PMID 9024686]
- MDM12 acts in phospholipid transport [PMID 19556461]
Other statements:
- MDM12 (contributes to lipid transfer activity) [PMID 29279306]
- MDM12 (located in cytoplasm) [PMID 22842922]
- MDM12 (located in mitochondrial outer membrane) [PMID 9024686]
- MDM12 (located in mitochondrion) [PMID 16823961]
- MDM12 (located in nucleus) [PMID 22842922]
- MDM12 (located in plasma membrane) [PMID 22842922]
- MDM12 (part of ERMES complex) [PMID 13679517]
- MDM12 (part of ERMES complex) [PMID 17410204]